Relations between molecules in a Homo sapiens pathway from NCI Pathway Interaction Database.
The pairs below are inferred automatically from reactions and complexes. Any citations are for those, not for the pair itself.

GTP affects PIK3CA [PMID 1375946, 1381348, 1655887, 1718989, 7499247, 7509794 and 56 more]; PIK3R1 [PMID 1375946, 1381348, 1655887, 1718989, 7499247, 7509794 and 62 more]; RAF1 [PMID 1386920, 1639773, 1708096, 1990291, 1996324, 7758431 and 48 more].
1-phosphatidyl-1D-myo-inositol 3,4,5-trisphosphate affects PDPK1 [PMID 17373657, 17988211, 18226095].
imatinib methanesulfonate affects KITLG; KIT [PMID 16740725, 16940797, 17420286, 19789626, 21471107, 27793025].
AKT1 changes the state of BAD [PMID 9346240, 9381178, 9580112, 9636168, 9651683, 10082559 and 121 more]; FOXO3 [PMID 10102273, 10358075, 10910908, 10995739, 11154281, 11875118 and 90 more]; GSK3B [PMID 7980435, 8524413, 8985174, 9478990, 9582355, 9712142 and 361 more]; RPS6KB1 [PMID 9488728, 10330191, 10849422].
CRKL changes the state of MAP4K1.
EGFR changes the state of PDPK1 [PMID 1374684, 1381348, 2466336, 2833705, 7543144, 7624799 and 118 more].
Each of EPO, EPOR changes the state of GRB2 [PMID 1374684, 1381348, 2466336, 2833705, 7543144, 7624799 and 138 more]; JAK2 [PMID 8611693, 9923445, 10498627, 11007921]; SHC1 [PMID 1374684, 1381348, 2466336, 2833705, 7543144, 7624799 and 130 more]; SOS1 [PMID 1374684, 1381348, 2466336, 2833705, 7543144, 7624799 and 135 more].
GAB1 changes the state of CRKL; PDPK1 [PMID 1374684, 1381348, 1652056, 2466336, 2833705, 7543144 and 147 more]; PIK3CA [PMID 1375946, 1381348, 1652056, 1718989, 7499247, 7513258 and 70 more]; PIK3R1 [PMID 1375946, 1381348, 1718989, 7499247, 7513258, 7629060 and 43 more].
GRAP2 changes the state of HRAS [PMID 1379346, 1549362, 1652056, 1708307, 2116237, 2121370 and 106 more].
GRB2 changes the state of HRAS [PMID 1371879, 1377053, 1379346, 1460037, 1532814, 1549362 and 247 more]; PIK3CA [PMID 1375946, 1381348, 1652056, 1718989, 7499247, 7513258 and 62 more]; PIK3R1 [PMID 1375946, 1381348, 1718989, 7499247, 7513258, 8383963 and 35 more].
HRAS changes the state of PIK3CA [PMID 1375946, 1381348, 1652056, 1718989, 7499247, 7513258 and 55 more]; PIK3R1 [PMID 1375946, 1381348, 1718989, 7499247, 7513258, 8052307 and 28 more]; RAF1 [PMID 1386920, 1639773, 1708096, 1990291, 1996324, 7758431 and 49 more].
JAK2 changes the state of GRB2 [PMID 1374684, 1381348, 2466336, 2833705, 7543144, 7624799 and 145 more]; PIK3CA [PMID 1375946, 1381348, 1718989, 7499247, 7499365, 7508938 and 58 more]; PIK3R1 [PMID 1375946, 1381348, 1718989, 7499247, 7499365, 7508938 and 59 more]; SHC1 [PMID 1374684, 1381348, 2466336, 2833705, 7543144, 7624799 and 131 more]; SOS1 [PMID 1374684, 1381348, 2466336, 2833705, 7543144, 7624799 and 135 more]; STAT1 [PMID 1281555, 7510216, 7512451, 7514165, 7521688, 7537214 and 187 more]; STAT5A [PMID 7521688, 7537213, 7608147, 7720707, 7744007, 8197455 and 182 more].
KIT changes the state of GAB1 [PMID 1374684, 1381348, 2466336, 2833705, 7543144, 7624799 and 114 more]; GRB10 [PMID 11809791]; GRB2 [PMID 1374684, 1381348, 1381360, 2466336, 2833705, 7543144 and 139 more]; JAK2 [PMID 8611693, 9111318, 9438854, 10358045, 11369651, 15143187 and 2 more]; MATK [PMID 9038210]; PIK3C2B, PIK3CA [PMID 12356726]; PIK3R1 [PMID 7520444, 12356726, 15308671]; RPS6KB1 [PMID 9488728, 10849422]; SH2B2 [PMID 10374881, 12444928]; SH2B3 [PMID 11805142]; SHC1 [PMID 1374684, 1381348, 2466336, 2833705, 7543144, 7624799 and 128 more]; SNAI2 [PMID 12149208]; SOCS1 [PMID 1381360]; SOS1 [PMID 1374684, 1381348, 2466336, 2833705, 7543144, 7624799 and 135 more]; STAP1 [PMID 10679268]; STAT3 [PMID 9153303, 9355737, 10358045, 11369651, 12481435, 15007386 and 7 more]; TEC [PMID 1374684, 1381348, 2466336, 2833705, 7543144, 7624799 and 120 more]; VAV1 [PMID 1374684, 1381348, 1381360, 2466336, 2833705, 7543144 and 137 more].
KITLG changes the state of GAB1 [PMID 1374684, 1381348, 2466336, 2833705, 7543144, 7624799 and 114 more]; GRB10 [PMID 11809791]; GRB2 [PMID 1374684, 1381348, 1381360, 2466336, 2833705, 7543144 and 139 more]; JAK2 [PMID 8611693, 9111318, 15143187, 20304997]; MATK [PMID 9038210]; PIK3C2B, PIK3CA, PIK3R1 [PMID 12356726]; RPS6KB1 [PMID 9488728, 10849422]; SH2B2 [PMID 10374881, 12444928]; SH2B3 [PMID 11805142]; SHC1 [PMID 1374684, 1381348, 2466336, 2833705, 7543144, 7624799 and 128 more]; SNAI2 [PMID 12149208]; SOCS1 [PMID 1381360]; SOS1 [PMID 1374684, 1381348, 2466336, 2833705, 7543144, 7624799 and 135 more]; STAP1 [PMID 10679268]; STAT3 [PMID 9355737, 10358045, 11369651, 15451030, 15526160]; TEC [PMID 1374684, 1381348, 2466336, 2833705, 7543144, 7624799 and 120 more]; VAV1 [PMID 1374684, 1381348, 1381360, 2466336, 2833705, 7543144 and 136 more].
LYN changes the state of GRB2 [PMID 1374684, 1381348, 2466336, 2833705, 7518558, 7543144 and 152 more]; PIK3CA, PIK3R1 [PMID 1375946, 1381348, 1718989, 7499247, 7513258, 7528218 and 29 more]; SHC1 [PMID 1374684, 1381348, 2466336, 2833705, 7518558, 7543144 and 143 more]; SOS1 [PMID 1374684, 1381348, 2466336, 2833705, 7518558, 7543144 and 149 more].
MAP2K1 changes the state of MAPK3 [PMID 1330321, 1381507, 1835084, 3287375, 7535768, 7559390 and 1109 more].
MAP2K2 changes the state of MAPK3 [PMID 1330321, 1381507, 1835084, 3287375, 7535768, 7559390 and 1099 more].
PDPK1 changes the state of AKT1 [PMID 7637810, 8524413, 8617294, 8978681, 9065430, 9094314 and 1405 more].
PIK3C2B changes the state of PDPK1 [PMID 10551845].
PIK3CA changes the state of PDPK1 [PMID 1374684, 1381348, 1652056, 2466336, 2833705, 7543144 and 148 more].
PIK3CB changes the state of PDPK1 [PMID 1374684, 1381348, 1652056, 2466336, 2833705, 7543144 and 147 more].
PIK3R1 changes the state of PDPK1 [PMID 1372019, 1374684, 1381348, 1652056, 2466336, 2833705 and 153 more].
Each of PRRT2, PTPN11, PTPN6 changes the state of KITLG.
PTEN changes the state of PDPK1 [PMID 1652056, 7982920, 8052307, 8681945, 9029085, 9307042 and 31 more].
RAF1 changes the state of MAP2K1 [PMID 1330321, 7565670, 7565795, 7706312, 7731720, 7731726 and 200 more]; MAP2K2 [PMID 7565670, 7565795, 7706312, 7731720, 7760801, 7760835 and 78 more].
RPS6KB1 changes the state of PIK3CA, PIK3R1 [PMID 1375946, 1381348, 1718989, 7499247, 7513258, 8383963 and 27 more].
SHC1 changes the state of HRAS [PMID 1371879, 1377053, 1379346, 1460037, 1532814, 1549362 and 245 more]; PIK3CA [PMID 1375946, 1381348, 1652056, 1718989, 7499247, 7508938 and 67 more]; PIK3R1 [PMID 1375946, 1381348, 1718989, 7499247, 7508938, 7513258 and 39 more].
SOCS1 changes the state of HRAS [PMID 9872323].
SOS1 changes the state of HRAS [PMID 1371879, 1377053, 1379346, 1460037, 1532814, 1549362 and 261 more]; PIK3CA [PMID 1375946, 1381348, 1652056, 1718989, 7499247, 7513258 and 55 more]; PIK3R1 [PMID 1375946, 1381348, 1718989, 7499247, 7513258, 8383963 and 27 more].
VAV1 changes the state of HRAS [PMID 1371879, 1377053, 1379346, 1549362, 1569084, 1652056 and 202 more]; PIK3CA [PMID 1375946, 1381348, 1652056, 1718989, 7499247, 7513258 and 55 more]; PIK3R1 [PMID 1375946, 1381348, 1718989, 7499247, 7513258, 8383963 and 27 more].
Each of EPO, EPOR controls phosphorylation of JAK2 [PMID 8611693].
FER controls phosphorylation of STAT5A [PMID 15504549].
GRB10 controls phosphorylation of AKT1 [PMID 11809791, 15047866].
HRAS controls phosphorylation of RAF1 [PMID 1386920, 1639773, 1708096, 1990291, 1996324, 7760835 and 23 more].
JAK2 controls phosphorylation of STAT5A [PMID 7537213, 7720707, 8671609, 8977232, 9153303, 9389692 and 147 more].
Each of KIT, KITLG controls phosphorylation of DOK1, LYN, TEC [PMID 9528781, 11071635]; FER [PMID 12192036]; JAK2 [PMID 8611693]; MAPK8 [PMID 11520784]; PTPRO [PMID 10397721].
PDPK1 controls phosphorylation of AKT1 [PMID 7637810, 8524413, 8617294, 8978681, 9065430, 9094314 and 1399 more].
Each of PRRT2, PTPN11, PTPN6 controls phosphorylation of KIT.
RAF1 controls phosphorylation of MAP2K1 [PMID 1330321, 7706312, 7731720, 7731726, 7760835, 7898932 and 163 more].
CREBBP controls expression of BCL2 [PMID 8758925, 10542244, 10637471, 12070310, 12086670, 12789290 and 10 more]; EPOR, KIT.
STAT1 controls expression of BCL2 [PMID 10637471]; EPOR, KIT.
Each of EGFR, GAB1, PIK3C2B controls production of 1-phosphatidyl-1D-myo-inositol 3,4,5-trisphosphate [PMID 10551845].
PIK3CA controls production of 1-phosphatidyl-1D-myo-inositol 3,4,5-trisphosphate [PMID 10508235, 10551845, 11406365, 12461567, 13678960, 15653324 and 7 more].
PIK3CB controls production of 1-phosphatidyl-1D-myo-inositol 3,4,5-trisphosphate [PMID 8246984, 10508235, 10551845, 11406365, 11752399, 11916960 and 9 more].
PIK3R1 controls production of 1-phosphatidyl-1D-myo-inositol 3,4,5-trisphosphate [PMID 10551845, 13678960, 19036708].
PTEN controls production of 1-phosphatidyl-1D-myo-inositol 3,4,5-trisphosphate [PMID 10551845, 15653324, 17097148, 17373657, 17988211, 18651095].
Found in complexes with one another: CBL, CRKL, GRB2 [PMID 9489702, 9716598, 11071869, 11804588, 15782196].
Found in complexes with one another: GRB2, SHC1, SOS1 [PMID 7556090, 8112292, 9489702, 9716598, 11071869, 11377828 and 7 more].
Found in complexes with one another: GRB2, SOCS1, VAV1 [PMID 9489702].
Found in complexes with one another: EPO, EPOR, KIT, KITLG [PMID 9774108, 15561601, 15752978].
Found in complexes with one another: GRAP2, SHC1.
Found in complexes with one another: DOK1, LYN, TEC.
Found in complexes with one another: HRAS, SPRED1.
Found in complexes with one another: HRAS, SPRED2.
Found in complexes with one another: PIK3CA, PIK3R1 [PMID 10372961, 10508235, 11114738, 13678960, 14681455, 15689573 and 7 more].
Found in complexes with one another: STAP1, STAT5A.

Genes (54): AKT1, BAD, BCL2, CBL, CREBBP, CRKL, DOK1, EGFR, EPO, EPOR, FER, FOXO3, GAB1, GRAP2, GRB10, GRB2, GSK3B, HRAS, JAK2, KIT, KITLG, LYN, MAP2K1, MAP2K2, MAP4K1, MAPK3, MAPK8, MATK, PDPK1, PIK3C2B, PIK3CA, PIK3CB, PIK3R1, PRRT2, PTEN, PTPN11, PTPN6, PTPRO, RAF1, RPS6KB1, SH2B2, SH2B3, SHC1, SNAI2, SOCS1, SOS1, SPRED1, SPRED2, STAP1, STAT1, STAT3, STAT5A, TEC, VAV1
Small molecules (3): 1-phosphatidyl-1D-myo-inositol 3,4,5-trisphosphate; GTP; imatinib methanesulfonate

Pathway: Signaling events mediated by Stem cell factor receptor (c-Kit)